MNXR112567: R09130

Reaction: NADH (MNXM10) + H(+) (MNXM1) + O2 (MNXM735438) + 1,2,3,4-tetrachlorobenzene (MNXM9521) = (1R,2S)-3,4,5,6-tetrachlorocyclohexa-3,5-diene-1,2-diol (MNXM6500) + NAD(+) (MNXM8)
Mass and charge balanced.
EC numbers: 1.14.12.-

The same reaction in each source database:
- KEGG R09130: 1,2,3,4-Tetrachlorobenzene + Oxygen + NADH + H+ <=> cis-Chlorobenzene dihydrodiol + NAD+
- ModelSEED rxn15992 (R09130): NADH + O2 + H+ + 1,2,3,4-Tetrachlorobenzene = NAD + cis-Chlorobenzene dihydrodiol
